One subsystem of Richards2016 - Genome-scale metabolic reconstruction of Methanococcus maripaludis (iMR539) (BioModels BIOMD0000001099), a genome-scale metabolic model of Methanococcus maripaludis: 1 reaction.

1. ATP phosphohydrolase (protein-secreting), EC 3.6.1.3, 3.6.1.5, 3.6.1.8, 3.6.1.15, 3.6.3.1, 3.6.3.2, 3.6.3.3, 3.6.3.4, 3.6.3.5, 3.6.3.6, 3.6.3.7, 3.6.3.8, 3.6.3.9, 3.6.3.10, 3.6.3.11, 3.6.3.12, 3.6.3.14, 3.6.3.15, 3.6.3.16, 3.6.3.17, 3.6.3.18, 3.6.3.19, 3.6.3.20, 3.6.3.21, 3.6.3.22, 3.6.3.23, 3.6.3.24, 3.6.3.25, 3.6.3.26, 3.6.3.27, 3.6.3.28, 3.6.3.29, 3.6.3.30, 3.6.3.31, 3.6.3.32, 3.6.3.33, 3.6.3.34, 3.6.3.35, 3.6.3.36, 3.6.3.37, 3.6.3.38, 3.6.3.39, 3.6.3.40, 3.6.3.41, 3.6.3.42, 3.6.3.43, 3.6.3.44, 3.6.3.46, 3.6.3.47, 3.6.3.48, 3.6.3.49, 3.6.3.50, 3.6.3.51, 3.6.3.52, 3.6.3.53, 3.6.4.1, 3.6.4.2, 3.6.4.3, 3.6.4.4, 3.6.4.5, 3.6.4.6, 3.6.4.7, 3.6.4.8, 3.6.4.9, 3.6.4.10, 3.6.4.11, 3.6.1.-
   H2O + ATP => H+ + Phosphate + ADP  (cytosol)

Subsystem: Non-Growth Associated Maintenance